Curated chemical-gene interactions, Comparative Toxicogenomics Database (part 2 of 2)
Organism: Rattus norvegicus

- pyrvinium inhibits the reaction [the compound promotes the reaction [[Isoproterenol results in increased detection of oxidative stress] which results in decreased activity of CAT protein]], in Heart (PMID 35305975)
- pyrvinium inhibits the reaction [the compound promotes the reaction [[Isoproterenol results in increased detection of oxidative stress] which results in decreased superoxide dismutase activity]], in Heart (PMID 35305975)
- pyrvinium inhibits the reaction [the compound promotes the reaction [[Isoproterenol results in increased detection of oxidative stress] which results in increased abundance of Malondialdehyde]], in Heart (PMID 35305975)
- pyrvinium inhibits the reaction [the compound promotes the reaction [[Isoproterenol results in increased detection of oxidative stress] which results in increased abundance of Nitric Oxide]], in Heart (PMID 35305975)
- the compound inhibits the reaction [[Dietary Sugars co-treated with Dietary Fats co-treated with Streptozocin] affects drinking behavior] (PMID 36510688)
- the compound inhibits the reaction [Streptozocin results in increased fatty acid biosynthetic process], in Plasma (PMID 30817903)
- the compound inhibits the reaction [Streptozocin results in increased gluconeogenesis], in Blood (PMID 28757134)
- the compound inhibits the reaction [[Alloxan affects glucose homeostasis] which results in increased abundance of Glucose], in Blood (PMID 36297317)
- the compound inhibits the reaction [Streptozocin results in decreased glucose homeostasis], in Serum (PMID 30582900)
- the compound inhibits the reaction [[Streptozocin results in decreased glucose homeostasis] which results in increased abundance of Blood Glucose], in Serum (PMID 30582900)
- the compound inhibits the reaction [[Streptozocin affects glucose metabolic process] which results in increased abundance of Glucose], in Plasma (PMID 26286522)
- the compound inhibits the reaction [Streptozocin results in decreased glutathione biosynthetic process], in Pancreas (PMID 26748309)
- the compound inhibits the reaction [Streptozocin results in decreased glutathione biosynthetic process], in Liver (PMID 28757134, 29223569)
- the compound inhibits the reaction [Streptozocin results in decreased glutathione derivative biosynthetic process], in Erythrocytes (PMID 23716880)
- the compound inhibits the reaction [[2,5-hexanedione affects glutathione metabolic process] which results in decreased abundance of Glutathione], in Spinal Cord (PMID 32522579)
- the compound inhibits the reaction [[2,5-hexanedione affects glutathione metabolic process] which results in decreased abundance of Glutathione], in Sciatic Nerve (PMID 32860822)
- the compound inhibits the reaction [Streptozocin affects glutathione metabolic process], in Plasma (PMID 23716880)
- the compound inhibits the reaction [Streptozocin affects glutathione metabolic process], in Erythrocytes (PMID 23716880)
- the compound inhibits the reaction [[Streptozocin affects glutathione metabolic process] which results in decreased abundance of Glutathione], in Plasma (PMID 23716880, 26286522, 33724628)
- the compound inhibits the reaction [[Streptozocin affects glutathione metabolic process] which results in decreased abundance of Glutathione], in Erythrocytes (PMID 23716880)
- the compound inhibits the reaction [[Streptozocin affects glutathione metabolic process] which results in decreased abundance of Glutathione], in Pancreas (PMID 33724628)
- the compound inhibits the reaction [Streptozocin results in increased glutathione metabolic process], in Kidney (PMID 30582900)
- the compound inhibits the reaction [Streptozocin results in increased glutathione metabolic process], in Liver (PMID 30582900)
- the compound inhibits the reaction [[Streptozocin results in increased glutathione metabolic process] which results in decreased abundance of Glutathione], in Kidney (PMID 30582900)
- the compound inhibits the reaction [[Streptozocin results in increased glutathione metabolic process] which results in decreased abundance of Glutathione], in Liver (PMID 30582900)
- the compound inhibits the reaction [[Dietary Sugars co-treated with Dietary Fats co-treated with Streptozocin] results in decreased glutathione peroxidase activity], in Kidney (PMID 36510688)
- the compound inhibits the reaction [Streptozocin results in decreased glutathione peroxidase activity], in Pancreas (PMID 26748309)
- the compound inhibits the reaction [Streptozocin results in decreased glutathione peroxidase activity], in Erythrocytes (PMID 26286522)
- the compound inhibits the reaction [Streptozocin results in decreased glutathione transferase activity], in Pancreas (PMID 26748309)
- the compound inhibits the reaction [Streptozocin results in decreased glycogen biosynthetic process], in Liver (PMID 29223569)
- the compound results in decreased glycogen catabolic process, in Hepatocytes, Cells, Cultured (PMID 3116364)
- the compound inhibits the reaction [Streptozocin results in increased glycogen phosphorylase activity], in Liver (PMID 25641191)
- the compound inhibits the reaction [Streptozocin results in decreased glycogen (starch) synthase activity], in Liver (PMID 25641191)
- the compound results in increased glycolytic process, in Heart (PMID 3931461, 9690854)
- the compound inhibits the reaction [Streptozocin results in decreased hexokinase activity], in Liver (PMID 25641191)
- the compound inhibits the reaction [Streptozocin results in decreased hexokinase activity], in Kidney (PMID 25641191)
- [the compound co-treated with Dimethyl Fumarate] inhibits the reaction [[Streptozocin co-treated with Dietary Fats] results in increased inflammatory response], in Liver (PMID 36999408)
- the compound inhibits the reaction [[Streptozocin co-treated with Dietary Fats] results in increased inflammatory response], in Liver (PMID 36999408)
- the compound inhibits the reaction [Streptozocin results in increased inflammatory response], in Pancreas (PMID 33724628)
- the compound inhibits the reaction [Streptozocin results in decreased L-ascorbic acid biosynthetic process], in Pancreas (PMID 26748309)
- the compound inhibits the reaction [Streptozocin results in decreased L-ascorbic acid biosynthetic process], in Liver (PMID 30817903)
- the compound inhibits the reaction [Streptozocin results in decreased L-ascorbic acid biosynthetic process], in Kidney (PMID 30817903)
- the compound inhibits the reaction [Streptozocin results in decreased L-ascorbic acid biosynthetic process], in Plasma (PMID 30817903)
- the compound inhibits the reaction [Streptozocin affects L-ascorbic acid metabolic process], in Plasma (PMID 23716880)
- the compound inhibits the reaction [[Streptozocin affects L-ascorbic acid metabolic process] which results in decreased abundance of Ascorbic Acid], in Plasma (PMID 23716880, 26286522, 33724628)
- the compound inhibits the reaction [Streptozocin results in increased L-aspartate:2-oxoglutarate aminotransferase activity], in Serum (PMID 29223569)
- [the compound co-treated with Isoproterenol] results in increased leukocyte migration involved in inflammatory response, in Heart (PMID 35305975)
- the compound inhibits the reaction [Paraquat results in increased leukocyte migration involved in inflammatory response], in Lung (PMID 25338942)
- pyrvinium inhibits the reaction [[the compound co-treated with Isoproterenol] results in increased leukocyte migration involved in inflammatory response], in Heart (PMID 35305975)
- the compound inhibits the reaction [[2,5-hexanedione affects lipid catabolic process] which results in increased abundance of Malondialdehyde], in Spinal Cord (PMID 32522579)
- the compound inhibits the reaction [[2,5-hexanedione affects lipid catabolic process] which results in increased abundance of Malondialdehyde], in Sciatic Nerve (PMID 32860822)
- the compound inhibits the reaction [[Streptozocin affects lipid catabolic process] which results in increased abundance of Lipid Peroxides], in Plasma (PMID 33724628)
- the compound inhibits the reaction [[Streptozocin affects lipid catabolic process] which results in increased abundance of Lipid Peroxides], in Pancreas (PMID 33724628)
- the compound inhibits the reaction [[Streptozocin affects lipid catabolic process] which results in increased abundance of Thiobarbituric Acid Reactive Substances], in Plasma (PMID 33724628)
- the compound inhibits the reaction [[Streptozocin affects lipid catabolic process] which results in increased abundance of Thiobarbituric Acid Reactive Substances], in Pancreas (PMID 33724628)
- the compound inhibits the reaction [Streptozocin results in increased lipid catabolic process], in Plasma (PMID 26748309)
- the compound inhibits the reaction [Streptozocin results in increased lipid catabolic process], in Pancreas (PMID 26748309, 29223569, 30817903)
- the compound inhibits the reaction [Streptozocin results in increased lipid catabolic process], in Liver (PMID 30817903)
- the compound inhibits the reaction [Streptozocin results in increased lipid catabolic process], in Kidney (PMID 30817903)
- the compound inhibits the reaction [[Streptozocin affects lipid oxidation] which results in increased abundance of Lipid Peroxides], in Plasma (PMID 26286522)
- the compound inhibits the reaction [[Streptozocin affects lipid oxidation] which results in increased abundance of Thiobarbituric Acid Reactive Substances], in Plasma (PMID 26286522)
- the compound inhibits the reaction [2,5-hexanedione affects locomotion], in Hindlimb (PMID 32522579)
- the compound inhibits the reaction [2,5-hexanedione results in increased macrophage migration], in Sciatic Nerve (PMID 32860822)
- the compound inhibits the reaction [Streptozocin results in decreased magnesium ion transmembrane transport], in Erythrocytes, Membranes (PMID 23716880)
- the compound inhibits the reaction [9-phenanthrol affects membrane depolarization], in Mesenteric Arteries (PMID 25323322)
- the compound affects the reaction [Gentamicins affects membrane lipid catabolic process], in Kidney (PMID 20435566)
- the compound inhibits the reaction [2,5-hexanedione results in increased microglial cell activation], in Spinal Cord (PMID 32522579)
- the compound inhibits the reaction [2,5-hexanedione affects motor behavior], in Hindlimb (PMID 32522579)
- [the compound co-treated with Isoproterenol] results in increased necrotic cell death, in Heart (PMID 35305975)
- the compound inhibits the reaction [Streptozocin results in increased necrotic cell death], in Pancreas (PMID 33724628)
- pyrvinium inhibits the reaction [[the compound co-treated with Isoproterenol] results in increased necrotic cell death], in Heart (PMID 35305975)
- the compound inhibits the reaction [Resveratrol affects negative regulation of cell death], in Myocytes, Cardiac, Cells, Cultured (PMID 23284668)
- the compound results in increased negative regulation of response to drug, in Body Regions (PMID 33961902)
- [the compound results in increased negative regulation of response to drug] which results in decreased susceptibility to sodium bisulfide, in Body Regions (PMID 33961902)
- the compound inhibits the reaction [Streptozocin results in increased negative regulation of superoxide dismutase activity], in Kidney (PMID 30582900)
- the compound inhibits the reaction [Streptozocin results in increased negative regulation of superoxide dismutase activity], in Liver (PMID 30582900)
- the compound inhibits the reaction [Streptozocin results in increased nitric oxide biosynthetic process], in Serum (PMID 24760747)
- the compound inhibits the reaction [Streptozocin results in increased N-terminal protein amino acid N-linked glycosylation], in Serum (PMID 30582900)
- the compound inhibits the reaction [Streptozocin results in increased phosphoenolpyruvate carboxykinase activity], in Liver (PMID 25641191)
- the compound inhibits the reaction [Streptozocin results in increased phosphoenolpyruvate carboxykinase activity], in Kidney (PMID 25641191)
- the compound inhibits the reaction [Streptozocin results in decreased positive regulation of ATPase-coupled calcium transmembrane transporter activity], in Erythrocytes, Membranes (PMID 23716880)
- the compound results in increased positive regulation of calcium ion import across plasma membrane, in Testis (PMID 29476780)
- the compound inhibits the reaction [[Dietary Sugars co-treated with Dietary Fats co-treated with Streptozocin] results in increased positive regulation of feeding behavior] (PMID 36510688)
- [the compound co-treated with Streptozocin] results in increased positive regulation of glucose metabolic process, in Blood (PMID 15066220)
- the compound inhibits the reaction [Streptozocin results in decreased positive regulation of glutathione peroxidase activity], in Erythrocytes (PMID 23716880)
- the compound promotes the reaction [spinasterol promotes the reaction [Glucose results in increased positive regulation of insulin secretion involved in cellular response to glucose stimulus]], in Insulin-Secreting Cells, Cell Line, Tumor (PMID 35270128)
- the compound inhibits the reaction [sodium bisulfide inhibits the reaction [Oxidopamine results in increased positive regulation of neuron death]], in Substantia Nigra, Dopaminergic Neurons (PMID 33961902)
- the compound inhibits the reaction [Streptozocin results in decreased positive regulation of P-type sodium:potassium-exchanging transporter activity], in Erythrocytes, Membranes (PMID 23716880)
- the compound inhibits the reaction [bis(maltolato)oxovanadium(IV) inhibits the reaction [sodium arsenite affects positive regulation of superoxide anion generation]], in Aorta, Thoracic (PMID 17658639)
- the compound inhibits the reaction [bis(maltolato)oxovanadium(IV) inhibits the reaction [Uric Acid affects positive regulation of superoxide anion generation]], in Aorta, Thoracic (PMID 17658639)
- the compound inhibits the reaction [Streptozocin results in decreased positive regulation of superoxide dismutase activity], in Erythrocytes (PMID 23716880)
- the compound inhibits the reaction [Quercetin inhibits the reaction [[Blood Glucose deficiency co-treated with Oxygen deficiency] results in increased positive regulation of vascular permeability]], in Pia Mater, Microvessels (PMID 22557973)
- the compound inhibits the reaction [bis(maltolato)oxovanadium(IV) inhibits the reaction [sodium arsenite inhibits the reaction [Acetylcholine inhibits the reaction [Phenylephrine affects positive regulation of vasoconstriction]]]], in Aorta, Thoracic (PMID 17658639)
- the compound inhibits the reaction [bis(maltolato)oxovanadium(IV) inhibits the reaction [Uric Acid inhibits the reaction [Acetylcholine inhibits the reaction [Phenylephrine affects positive regulation of vasoconstriction]]]], in Aorta, Thoracic (PMID 17658639)
- the compound inhibits the reaction [Quercetin inhibits the reaction [[Blood Glucose deficiency co-treated with Oxygen deficiency] results in increased positive regulation of vasoconstriction]], in Pia Mater, Microvessels (PMID 22557973)
- the compound inhibits the reaction [rutecarpine results in increased positive regulation of voltage-gated chloride channel activity], in Colon, Intestinal Mucosa (PMID 18187619)
- the compound inhibits the reaction [Streptozocin results in increased protein oxidation], in Pancreas (PMID 29223569, 33724628)
- the compound inhibits the reaction [Streptozocin results in increased protein oxidation], in Plasma (PMID 33724628)
- the compound promotes the reaction [Isoproterenol results in decreased P-type sodium:potassium-exchanging transporter activity], in Heart (PMID 35305975)
- pyrvinium inhibits the reaction [the compound promotes the reaction [Isoproterenol results in decreased P-type sodium:potassium-exchanging transporter activity]], in Heart (PMID 35305975)
- [the compound co-treated with Oxygen deficiency] results in increased regulation of blood pressure, in Cardiovascular System (PMID 15564447)
- the compound results in decreased regulation of blood pressure, in Cardiovascular System (PMID 1484155)
- the compound results in increased regulation of blood pressure, in Cardiovascular System (PMID 15564447, 8911987)
- the compound inhibits the reaction [natakalim affects the reaction [Isoproterenol affects regulation of heart rate]], in Heart (PMID 27890915)
- the compound results in increased regulation of membrane potential, in Aorta, Myocytes, Smooth Muscle (PMID 9927157)
- the compound inhibits the reaction [1-Methyl-4-phenylpyridinium affects regulation of mitochondrial membrane potential], in PC12 Cells (PMID 16310184)
- the compound inhibits the reaction [natakalim affects the reaction [Isoproterenol affects regulation of systemic arterial blood pressure]], in Cardiovascular System (PMID 27890915)
- the compound inhibits the reaction [Atorvastatin results in decreased response to sodium arsenite], in Aorta, Thoracic (PMID 17658639)
- the compound inhibits the reaction [bis(maltolato)oxovanadium(IV) results in decreased response to sodium arsenite], in Aorta, Thoracic (PMID 17658639)
- the compound inhibits the reaction [[[Dietary Sugars co-treated with Dietary Fats co-treated with Streptozocin] affects sodium ion homeostasis] which results in decreased abundance of Potassium], in Serum (PMID 36510688)
- the compound inhibits the reaction [[[Dietary Sugars co-treated with Dietary Fats co-treated with Streptozocin] affects sodium ion homeostasis] which results in decreased abundance of Sodium], in Serum (PMID 36510688)
- the compound inhibits the reaction [[Dietary Sugars co-treated with Dietary Fats co-treated with Streptozocin] results in decreased superoxide dismutase activity], in Kidney (PMID 36510688)
- the compound inhibits the reaction [Streptozocin results in decreased superoxide dismutase activity], in Liver (PMID 28757134, 30817903)
- the compound inhibits the reaction [Streptozocin results in decreased superoxide dismutase activity], in Kidney (PMID 30817903)
- the compound inhibits the reaction [Streptozocin results in decreased superoxide dismutase activity], in Pancreas (PMID 30817903)
- the compound inhibits the reaction [Streptozocin results in decreased superoxide dismutase activity], in Erythrocytes (PMID 26286522)
- the compound promotes the reaction [Isoproterenol results in decreased superoxide dismutase activity], in Heart (PMID 35305975)
- pyrvinium inhibits the reaction [the compound promotes the reaction [Isoproterenol results in decreased superoxide dismutase activity]], in Heart (PMID 35305975)
- the compound inhibits the reaction [rutecarpine results in increased transepithelial chloride transport], in Colon, Intestinal Mucosa (PMID 18187619)
- the compound inhibits the reaction [Streptozocin results in increased triglyceride biosynthetic process], in Serum (PMID 24760747)
- the compound inhibits the reaction [Streptozocin results in increased triglyceride biosynthetic process], in Liver (PMID 28757134, 29223569)
- the compound inhibits the reaction [Streptozocin results in increased triglyceride biosynthetic process], in Plasma (PMID 30817903)
- the compound inhibits the reaction [Streptozocin results in decreased triglyceride homeostasis], in Serum (PMID 30582900)
- the compound inhibits the reaction [[Streptozocin results in decreased triglyceride homeostasis] which results in increased abundance of Triglycerides], in Serum (PMID 30582900)
- [the compound co-treated with Dimethyl Fumarate] inhibits the reaction [[[Streptozocin co-treated with Dietary Fats] affects triglyceride metabolic process] which results in increased abundance of Triglycerides], in Plasma (PMID 36999408)
- [the compound co-treated with Dimethyl Fumarate] inhibits the reaction [[[Streptozocin co-treated with Dietary Fats] affects triglyceride metabolic process] which results in increased abundance of Triglycerides], in Liver (PMID 36999408)
- the compound inhibits the reaction [[[Dietary Sugars co-treated with Dietary Fats co-treated with Streptozocin] affects triglyceride metabolic process] which results in increased abundance of Triglycerides], in Plasma (PMID 36510688)
- the compound inhibits the reaction [[[Streptozocin co-treated with Dietary Fats] affects triglyceride metabolic process] which results in increased abundance of Triglycerides], in Plasma (PMID 36999408)
- the compound inhibits the reaction [[[Streptozocin co-treated with Dietary Fats] affects triglyceride metabolic process] which results in increased abundance of Triglycerides], in Liver (PMID 36999408)
- the compound inhibits the reaction [[[Dietary Sugars co-treated with Dietary Fats co-treated with Streptozocin] affects urate biosynthetic process] which results in increased abundance of Uric Acid], in Serum (PMID 36510688)
- the compound inhibits the reaction [[[Dietary Sugars co-treated with Dietary Fats co-treated with Streptozocin] affects urea metabolic process] which results in increased abundance of Urea], in Serum (PMID 36510688)
- the compound inhibits the reaction [Cromakalim inhibits the reaction [Phenylephrine results in increased vasoconstriction]], in Aorta, Thoracic (PMID 10201690)
- the compound inhibits the reaction [Formaldehyde inhibits the reaction [Norepinephrine results in increased vasoconstriction]], in Aorta, Thoracic (PMID 30974163)
- the compound inhibits the reaction [Mexiletine promotes the reaction [Cromakalim inhibits the reaction [Phenylephrine results in increased vasoconstriction]]], in Aorta, Thoracic (PMID 10201690)
- the compound inhibits the reaction [Mexiletine promotes the reaction [Pinacidil inhibits the reaction [Phenylephrine results in increased vasoconstriction]]], in Aorta, Thoracic (PMID 10201690)
- the compound inhibits the reaction [naringenin inhibits the reaction [Phenylephrine results in increased vasoconstriction]], in Aorta (PMID 34411564)
- the compound inhibits the reaction [Oxygen deficiency results in increased vasoconstriction], in Kidney (PMID 8156633)
- the compound inhibits the reaction [Pinacidil inhibits the reaction [3-Pyridinecarboxylic acid, 1,4-dihydro-2,6-dimethyl-5-nitro-4-(2-(trifluoromethyl)phenyl)-, Methyl ester results in increased vasoconstriction]], in Kidney, Arterioles (PMID 7586223)
- the compound inhibits the reaction [Pinacidil inhibits the reaction [Phenylephrine results in increased vasoconstriction]], in Aorta, Thoracic (PMID 10201690)
- the compound inhibits the reaction [Plant Extracts inhibits the reaction [Phenylephrine results in increased vasoconstriction]], in Aorta, Thoracic (PMID 15950416)
- the compound inhibits the reaction [Propofol results in decreased vasoconstriction], in Aorta, Muscle, Smooth, Vascular (PMID 21261577)
- the compound results in increased vasoconstriction, in Cardiovascular System (PMID 1291083)
- 1,3-dipropyl-8-cyclopentylxanthine promotes the reaction [the compound results in decreased vasodilation], in Ileum, Blood Vessels (PMID 17414428)
- the compound inhibits the reaction [Antigens, Helminth affects the reaction [[Antigens, Bacterial co-treated with Antigens, Helminth] affects the reaction [Nitroprusside results in increased vasodilation]]], in Nasal Septum, Veins (PMID 21108952)
- the compound inhibits the reaction [bis(maltolato)oxovanadium(IV) inhibits the reaction [sodium arsenite inhibits the reaction [Acetylcholine affects vasodilation]]], in Aorta, Thoracic (PMID 17658639)
- the compound inhibits the reaction [bis(maltolato)oxovanadium(IV) inhibits the reaction [Uric Acid inhibits the reaction [Acetylcholine affects vasodilation]]], in Aorta, Thoracic (PMID 17658639)
- the compound inhibits the reaction [Cromakalim results in increased vasodilation], in Aorta (PMID 12357154)
- the compound inhibits the reaction [Cromakalim results in increased vasodilation], in Carotid Artery, Common (PMID 12873913)
- the compound inhibits the reaction [Cromakalim results in increased vasodilation], in Cerebral Cortex, Arterioles (PMID 15333429)
- the compound inhibits the reaction [Cromakalim results in increased vasodilation], in Aorta, Thoracic (PMID 10201690)
- the compound inhibits the reaction [Diazoxide results in increased vasodilation], in Cardiovascular System (PMID 1484155)
- the compound inhibits the reaction [Mexiletine promotes the reaction [Cromakalim results in increased vasodilation]], in Aorta, Thoracic (PMID 10201690)
- the compound inhibits the reaction [Mexiletine promotes the reaction [Pinacidil results in increased vasodilation]], in Aorta, Thoracic (PMID 10201690)
- the compound inhibits the reaction [Nicotine results in increased vasodilation], in Kidney, Blood Vessels (PMID 18533147)
- the compound inhibits the reaction [Oxygen deficiency results in increased vasodilation], in Carotid Artery, Common (PMID 12873913)
- the compound inhibits the reaction [Pinacidil results in increased vasodilation], in Aorta, Thoracic (PMID 10201690)
- the compound inhibits the reaction [Tobacco Smoke Pollution results in increased vasodilation], in Pia Mater, Arterioles (PMID 9707209)
- the compound results in decreased vasodilation, in Ileum, Blood Vessels (PMID 17414428)
- the compound results in increased vasodilation, in Aorta (PMID 12598241)
- the compound inhibits the reaction [Streptozocin results in decreased vitamin E biosynthetic process], in Pancreas (PMID 26748309)
- the compound inhibits the reaction [Streptozocin results in decreased vitamin E biosynthetic process], in Liver (PMID 30817903)
- the compound inhibits the reaction [Streptozocin results in decreased vitamin E biosynthetic process], in Kidney (PMID 30817903)
- the compound inhibits the reaction [Streptozocin results in decreased vitamin E biosynthetic process], in Plasma (PMID 30817903)
- the compound inhibits the reaction [Streptozocin affects vitamin E metabolic process], in Plasma (PMID 23716880)
- the compound inhibits the reaction [[Streptozocin affects vitamin E metabolic process] which results in decreased abundance of Vitamin E], in Plasma (PMID 26286522, 33724628)
- the compound inhibits the reaction [[Streptozocin affects vitamin E metabolic process] which results in increased abundance of Vitamin E], in Plasma (PMID 23716880)
- the compound inhibits the reaction [2,5-hexanedione affects walking behavior] (PMID 32860822)

Compound: Glyburide (MeSH D005905)
